MNXR185654: reaction in the MetaNetX namespace

Reaction: 3 CO2 + 6 NADP(+) + 3 ACP + a 9-hydroxynonanoyl-[acp] + 3 H2O = 3 Malonyl-acyl-carrierprotein- + 6 NADPH + a 3-hydroxypropanoyl-[acp]
Not balanced or not checked.

The same reaction in each source database:
- ModelSEED rxn44304: 6 NADPH + 6 H+ + 3 Malonyl-acyl-carrierprotein- + 3-Hydroxypropanoyl-ACP = 3 H2O + 6 NADP + 3 CO2 + 3 ACP + 9-Hydroxynonanoyl-ACP
